SET1 (SGD:S000001161)
GO-CAM causal activity model. Organism: Saccharomyces cerevisiae S288C.

Annotated activities:
- SET1 has RNA binding [mutant phenotype: PMID 16787775]
- SET1 acts in regulation of transcription by RNA polymerase II (part of cellular response to stress) [genetic interaction: PMID 16959218]
- SET1 acts in positive regulation of transcription by RNA polymerase II [mutant phenotype: PMID 27325136]
- SET1 acts in telomere maintenance [mutant phenotype: PMID 11742990]
- SET1 acts in regulation of meiotic DNA double-strand break formation [mutant phenotype: PMID 23246437]
- SET1 acts in ascospore formation [mutant phenotype: PMID 17150765]
- SET1 acts in meiotic DNA double-strand break formation [mutant phenotype: PMID 32290544]
- SET1 acts in silent mating-type cassette heterochromatin formation [mutant phenotype: PMID 9398665]
- SET1 acts in subtelomeric heterochromatin formation [mutant phenotype: PMID 11805083]
- SET1 acts in regulation of chromatin organization [mutant phenotype: PMID 27325136]
- SET1 acts in negative regulation of transcription by RNA polymerase II [mutant phenotype: PMID 27325136]
- SET1 has protein-lysine N-methyltransferase activity [mutant phenotype: PMID 16143104]
- SET1 has zinc ion binding [automatically integrated combinatorial: PMID 30358795]
Other statements:
- SET1 (contributes to histone H3K4 methyltransferase activity) [mutant phenotype: PMID 11805083]
- SET1 (part of Set1C/COMPASS complex) [physical interaction: PMID 11742990]